# hsa-miR-1321

Organism: Mus musculus
Source: miRTarBase
Content: experimentally tested microRNA to target interactions; genes are those of the organism named

Weak evidence from HITS-CLIP聽, PMID 24038734 (1):
Itga11
